A logical model


Species
- histone_complex_Nucleus: symbol csa1; levels 0-1
- histone_complex_Nucleus: symbol csa2; levels 0-1
- CRB3:PALS1:PATJ complex_complex: symbol csa7; levels 0-1
- ASIC1 trimer:H+:STOML3_complex: symbol csa4; levels 0-1
- ATP1A:ATP1B:FXYDs_complex: symbol csa5; levels 0-1
- E-PALS1_complex: symbol csa3; levels 0-1
- P-TEFb_complex: symbol csa8; levels 0-1
- H3C1: symbol sa1; levels 0-1; fixed
- H4C1: symbol sa2; levels 0-1; fixed
- H3C15: symbol sa3; levels 0-1; fixed
- JQ1: symbol sa4; levels 0-1; fixed
- H4C9: symbol sa5; levels 0-1; fixed
- H2A: symbol sa6; levels 0-1; fixed
- H2BC21: symbol sa7; levels 0-1; fixed
- H4-16: symbol sa8; levels 0-1; fixed
- H4C14: symbol sa9; levels 0-1; fixed
- CDK9: symbol sa10; levels 0-1; fixed
- CCNT1: symbol sa11; levels 0-1; fixed
- E_Nucleus: symbol sa13; levels 0-1; fixed
- BRD4: symbol sa16; levels 0-1
- TBP: symbol sa17; levels 0-1
- E_Nucleus: symbol sa19; levels 0-1; fixed
- BRD2: symbol sa21; levels 0-1
- E_Cytoplasm: symbol sa22; levels 0-1; fixed
- STOML3: symbol sa24; levels 0-1; fixed
- ASIC1 trimer: symbol sa25; levels 0-1
- H+_ion: symbol sa26; levels 0-1; fixed
- PALS1_Cytoplasm: symbol sa30; levels 0-1; fixed
- E_Cytoplasm: symbol sa32; levels 0-1; fixed
- PATJ: symbol sa33; levels 0-1; fixed
- CRB3: symbol sa34; levels 0-1; fixed
- PALS1_Cytoplasm: symbol sa35; levels 0-1
- K+_ion: symbol sa66; levels 0-1
- Na+_ion: symbol sa67; levels 0-1
- Activity of sodium channels_phenotype: symbol sa73; levels 0-1
- Maintenance of tight junction_phenotype: symbol sa74; levels 0-1
- RNA Polymerase II-dependent Transcription _phenotype: symbol sa77; levels 0-1
- Chromatin organization_phenotype: symbol sa78; levels 0-1

Logical rules
- histone_complex_Nucleus (csa1): level 1 if (sa16 = 1 or sa21 = 1) and csa2 = 1; otherwise 0
   inputs: histone_complex_Nucleus (csa2) (activates), BRD4 (activates), BRD2 (activates)
- histone_complex_Nucleus (csa2): level 1 if sa9 = 1 and sa8 = 1 and sa2 = 1 and sa3 = 1 and sa1 = 1 and sa5 = 1 and sa7 = 1 and sa6 = 1; otherwise 0
   inputs: H4C14 (activates), H4-16 (activates), H4C1 (activates), H3C15 (activates), H3C1 (activates), H4C9 (activates), H2BC21 (activates), H2A (activates)
- CRB3:PALS1:PATJ complex_complex: level 1 if sa35 = 1 and sa34 = 1 and sa33 = 1; otherwise 0
   inputs: PALS1_Cytoplasm (sa35) (activates), CRB3 (activates), PATJ (activates)
- ASIC1 trimer:H+:STOML3_complex: level 1 if sa25 = 1 and sa24 = 1 and sa22 = 0; otherwise 0
   inputs: ASIC1 trimer (activates), STOML3 (activates), E_Cytoplasm (sa22) (inhibits)
- ATP1A:ATP1B:FXYDs_complex: level 1 if sa22 = 0; otherwise 0
   inputs: E_Cytoplasm (sa22) (inhibits)
- E-PALS1_complex: level 1 if sa32 = 1 and sa30 = 1; otherwise 0
   inputs: E_Cytoplasm (sa32) (activates), PALS1_Cytoplasm (sa30) (activates)
- P-TEFb_complex: level 1 if sa10 = 1 and sa16 = 1 or sa11 = 1 and sa16 = 1; otherwise 0
   inputs: CDK9 (activates), BRD4 (activates), CCNT1 (activates)
- BRD4: level 1 if sa13 = 0; otherwise 0
   inputs: E_Nucleus (sa13) (inhibits)
- TBP: level 1 if sa21 = 1; otherwise 0
   inputs: BRD2 (activates)
- BRD2: level 1 if sa19 = 0 and sa4 = 0; otherwise 0
   inputs: E_Nucleus (sa19) (inhibits), JQ1 (inhibits)
- ASIC1 trimer: level 1 if sa26 = 1; otherwise 0
   inputs: H+_ion (activates)
- PALS1_Cytoplasm (sa35): level 1 if sa30 = 1; otherwise 0
   inputs: PALS1_Cytoplasm (sa30) (activates)
- K+_ion: level 1 if csa5 = 1; otherwise 0
   inputs: ATP1A:ATP1B:FXYDs_complex (activates)
- Na+_ion: level 1 if csa5 = 1; otherwise 0
   inputs: ATP1A:ATP1B:FXYDs_complex (activates)
- Activity of sodium channels_phenotype: level 1 if csa5 = 1 or sa24 = 0 or csa4 = 1; otherwise 0
   inputs: ATP1A:ATP1B:FXYDs_complex (activates), STOML3 (inhibits), ASIC1 trimer:H+:STOML3_complex (activates)
- Maintenance of tight junction_phenotype: level 1 if csa7 = 1 or csa3 = 1; otherwise 0
   inputs: CRB3:PALS1:PATJ complex_complex (activates), E-PALS1_complex (activates)
- RNA Polymerase II-dependent Transcription _phenotype: level 1 if csa8 = 1; otherwise 0
   inputs: P-TEFb_complex (activates)
- Chromatin organization_phenotype: level 1 if csa1 = 1; otherwise 0
   inputs: histone_complex_Nucleus (csa1) (activates)

This is E protein (SBML model, repository sybila/biodivine-boolean-models).